CAMK1 (calcium/calmodulin dependent protein kinase I)
Oryctolagus cuniculus, PhosphoSitePlus kinase-substrate dataset

Notation: residue and position, then seven residues on each side, with modifiable residues in lower case

Substrates (1):
- RYR1 (ryanodine receptor 1): S2843 KKKTRKIsQTAQTYD (in vitro, human kinase)
